Pathway figure: Transfer RNA-Derived Small RNAs: Another Layer of Gene Regulation and Novel Targets for Disease Therapeutics
Paper: Transfer RNA-Derived Small RNAs: Another Layer of Gene Regulation and Novel Targets for Disease Therapeutics. Hak Kyun Kim, et al. Mol Ther. 2020 Nov 4;28(11):2340-2357. PMC7647673, F2
Candidate Homo sapiens genes, from OCR of the figure and alias matching: MT-TA, AGO2, RPA1, JAG2, AGO4, AGO3

Caption: Gene-Silencing Mechanism(A) Modulation of HIV replication. LysUUU 3′tsRNA binds to the HIV-1 primer-binding site (PBS) associated with the Ago2 protein. (B) Modulation of DNA damage response is shown. GlyGCC 3′tsRNA modulates the molecular response to DNA damage by repressing endogenous RPA1. (C) Suppression of Notch signaling and tumorigenesis is shown. LeuAAG 3′tsRNA (tRF/miR-1280 fragment) binds to the JAG2 mRNA 3′ UTR and induces its degradation, which inhibits the activation of the Notch pathway in colorectal cancer cells. (D) Trans-gene silencing of 5′ tRNA halves is shown. 5′GluCUC tRNA halves recognize the 3′ UTR of apolipoprotein E receptor 2 (APOER2) mRNA and suppresses its expression.
